Equation: L-isoleucine = D-allo-isoleucine
Participants:
- L-isoleucine [L-isoleucine zwitterion]: CHEBI:58045; formula C6H13NO2, charge 0; SMILES CC[C@H](C)[C@H]([NH3+])C(=O)[O-]
- D-allo-isoleucine [D-alloisoleucine zwitterion]: CHEBI:85306; formula C6H13NO2, charge 0; SMILES CC[C@H](C)[C@@H]([NH3+])C(=O)[O-]
Reaction SMILES (left to right): CC[C@H](C)[C@H]([NH3+])C(=O)[O-]>>CC[C@H](C)[C@@H]([NH3+])C(=O)[O-]
Status: approved, chemically balanced.
Specific form of: an L-alpha-amino acid = a D-alpha-amino acid (RHEA:18317)

Enzymes curated in Swiss-Prot (5 proteins, 4 organisms):
- Bombina orientalis (Oriental fire-bellied toad): (Q58PK4; physiological direction left-to-right and right-to-left; experimental; PMID:15758070)
- Bombina variegata (Yellow-bellied toad): (Q58PK5; physiological direction left-to-right and right-to-left; experimental; PMID:15758070); (Q58PK6; physiological direction left-to-right and right-to-left; experimental; PMID:15758070)
- Lentilactobacillus buchneri (Lactobacillus buchneri): (M1GRN3; experimental; PMID:24039265)
- Pyrococcus horikoshii (strain ATCC 700860 / DSM 12428 / JCM 9974 / NBRC 100139 / OT-3): PH0138 (O57878; experimental; PMID:28343923)

Literature: PMID:24039265

Enzyme classification: EC 5.1.1.21, isoleucine 2-epimerase
Gene Ontology function: GO:0047661 amino-acid racemase activity
Cross-references: KEGG R11078; MetaCyc RXN-16430
Rhea entry RHEA:45560.
